Organism: Homo sapiens
EC: 2.3.1.225, 2.3.1.-

Reactions
Palmityl-CoA+protein-cysteine = S-palmitoyl protein + Coenzyme A (experimental data)

Associated metabolites
Palmityl-CoA; Coenzyme A

Gene Ontology
Cellular component: integral to membrane
Molecular function: metal ion binding; zinc ion binding; transferase activity, transferring acyl groups

Protein: Probable palmitoyltransferase ZDHHC20 (gene ZDHHC20, UniProt Q5W0Z9, HMDBP12020, locus 13q12.11); also called Zinc finger DHHC domain-containing protein 20, DHHC-20